3'-phospho-JI-20A (cpd33128) in ModelSEED biochemistry

formula C19H43N5O12P, charge 3, mass 564.549; SMILES C[NH2+][C@@H]1[C@@H](O)[C@@H](O[C@@H]2[C@@H](O)[C@H](O[C@H]3O[C@H](C[NH3+])[C@@H](O)[C@H](OP(=O)([O-])[O-])[C@H]3[NH3+])[C@@H]([NH3+])C[C@H]2[NH3+])OC[C@]1(C)O; InChIKey KJWHNKZLQYVMOX-SBBYWOSISA-Q

MetaCyc CPD-15229

Formed in:
- ATP + JI-20A <=> ADP + H+ + 3'-phospho-JI-20A (rxn45185)
Consumed in:
- 2 Donor-H2 + 3'-phospho-JI-20A <=> H2O + Phosphate + Gentamicin C1a + 2 Acceptor (rxn43887)